Text mining of the figure suggests these Homo sapiens genes: PARP1, ATM, AATF, TP53, PTEN, DEPTOR, TSC2, DDIT4, UVRAG, ULK1, ATG13, AMBRA1, BECN1, RB1CC1, ATG101
Text mining of the figure suggests these Mus musculus genes: Parp1, Atm, Aatf, Apk, Pten, Deptor, Tsc2, Ddit4, Uvrag, Ulk1, Atg13, Ambra1, Becn1, Rb1cc1, Atg101

Caption: Schematic representation of main pathways regulating the DDR-mediated autophagic response. ATM is activated in response to DNA damage by the MRN complex and initiates a pathway that results in activation of AMPK and its target TSC2 (TSC complex subunit 2), which removes the inhibitory effect of MTORC1 on autophagy, promoting ULK1-dependent autophagosome formation. ATM directly phosphorylates and stabilizes TP53, which activates the expression of several regulators of the autophagic pathway including SESNs (Sestrin family genes), DAPK (death-associated protein kinase 1) and PTEN (phosphatase and tensin homolog). ATM contributes to the activation of AATF (apoptosis antagonizing transcription factor) and leads to increased transcription of two mTOR inhibitors, DDIT4 (DNA damage inducible transcript 4) and DEPTOR (DEP domain containing MTOR interacting protein). DNA damage response activates MAPK8 (mitogen-activated protein kinase 8) and NFκB (nuclear factor kappa-light-chain-enhancer of activated B cells) pathways, that induce expression of several autophagy related genes, including BECN1. PARP1 activation in response to DNA damage causes reduction in NAD+ (nicotinamide adenine dinucleotide) and ATP (adenosine triphosphate) pool depletion; elevated AMP (adenosine monophosphate) levels are sensed by AMPK, leading to its activation and induction of autophagy. Black arrows (↑) and perpendicular lines (⊥) indicate activation and repression, respectively. Blue arrows indicate transcriptional regulation.
Paper: Autophagy Roles in Genome Maintenance. Susanna Ambrosio, et al. Cancers (Basel). 2020 Jul;12(7):1793. PMC7407194, F3
Pathway figure: Main pathways regulating the DDR-mediated autophagic response
